Regulon: LldR regulon
Species: Shewanella sp W3-18-1
Database: RegPrecise 3
Biological process: Lactate utilization
Effector: L-lactate
Regulator family: LysR
Regulator locus tag: Sputw3181_1243
Regulog: LldR - Shewanellaceae
Regulator type: Transcription factor
Regulation mode: activator (repressor)
Size: 3 genes in 1 operons
Method: comparative genomics reconstruction; positions are relative to the first gene's start codon

Regulated operons:
- lldE-lldF-lldG. Site: TAAATTAGGACTACTTATTTC at -123 (score 6.2). Genes: lldE (Sputw3181_2836): Predicted L-lactate dehydrogenase, Fe-S oxidoreductase subunit YkgE; lldF (Sputw3181_2837): Predicted L-lactate dehydrogenase, Iron-sulfur cluster-binding subunit YkgF; lldG (Sputw3181_2838): Predicted L-lactate dehydrogenase, hypothetical protein subunit SO1518.
